Pathway figure: The main Notch pathway components
Paper: Tools and methods for studying Notch signaling in Drosophila melanogaster. Evanthia Zacharioudaki, et al. Methods. 2014 Jun 15;68(1):173-182. PMC4059942, Fig. 1
Possible Drosophila melanogaster genes, matched automatically to the figure's text: d4, Tace, pen-2, aph-1, Su(H), On, Off, gro, CtBP

Caption: A schematic representation of the main Notch pathway components.
